TRAF1 (TNF receptor-associated factor 1)
Signalling relations curated in SPIKE. Organism: Homo sapiens.

Member of: TRAFs (family)
Upstream: CASP8 inhibits (-) TRAF1 by proteolytic processing [Leo 2001, PMID 11098060]
Upstream: MYC inhibits (-) TRAF1 by transcription regulation. MYC putative target genes [Zeller 2006, PMID 17093053]
Interacts with: BIRC3 (IP) [PMID 16713569]; TNFRSF12A (IP) [PMID 16713569]; TNFRSF19 (IP) [PMID 10809768, 16713569]; HIVEP3 (IP) [PMID 16713569]; USP7 (IP) [PMID 16713569]; CASP3 (IP) [PMID 16713569]; HSPA1A (Y2H) [PMID 14743216, 17145710]; GAPDH (Y2H) [PMID 14743216, 17145710]; C1QBP (Y2H) [PMID 14743216, 17145710]; RIPK1 (IP) [PMID 8612133, 16713569]; GFI1B (IP) [PMID 16713569]; APIP (Y2H) [PMID 14743216, 17145710]; SIGLEC7 (Y2H) [PMID 8069916]; DDX5 (Y2H) [PMID 14743216, 17145710]; HSPA9 (Y2H) [PMID 14743216, 17145710]; TNFRSF17 (IP) [PMID 16713569]; BIRC2 (IP) [PMID 16713569]; BAG2 (Y2H) [PMID 14743216, 17145710]; TNFRSF1B (IP) [PMID 8069916, 16713569]; RPS27A [PMID 14743216]; TNFRSF8 (IP) [PMID 16713569]; HSPA1L (Y2H) [PMID 14743216, 17145710]; TNFAIP3 (IP) [PMID 16713569]; NONO (Y2H) [PMID 14743216, 17145710]; TRADD (IP) [PMID 8565075, 16713569]
Interacts with: TUBB [PMID 14743216]; TANK (IP) [PMID 16713569]; TNFRSF1A (IP) [PMID 16713569]; CD40 (IP) [PMID 16713569]; ACTG1 [PMID 14743216]; RPS3 (Y2H) [PMID 14743216, 17145710]; TUBB4A (IP) [PMID 14743216]; ZMYND11 (IP) [PMID 20138174]; CASP8 (Y2H) [PMID 17145710]; CFLAR (IP) [PMID 16713569]; RIPK2 (IP) [PMID 9705938, 16713569]; TIMM50 [PMID 14743216]; SFPQ (Y2H) [PMID 14743216, 17145710]; TNFSF9 (IP) [PMID 16713569]; TNFRSF9 (IP) [PMID 16713569]; MAP3K14 (IP) [PMID 16713569]; NAP1L1 (Y2H) [PMID 14743216, 17145710]; NT5DC2 (IP) [PMID 14743216]; TRIM37 (IP) [PMID 16713569]; TRAF1 (Y2H) [PMID 8069916, 14743216]; TRAF1 (Y2H) [PMID 8069916, 14743216]; TRAF2 (IP) [PMID 8069916, 14743216, 16713569]; TUBA3C (Y2H) [PMID 14743216, 17145710]; RCN2 (Y2H) [PMID 14743216, 17145710]; HSPA8 (Y2H) [PMID 14743216, 17145710]
Interacts with: PPIB (Y2H) [PMID 14743216, 17145710]; IGHG1 (Y2H) [PMID 14743216, 17145710]; TNFRSF11A (IP) [PMID 16713569]; ACTB (Y2H) [PMID 17145710]; ANP32A (Y2H) [PMID 14743216, 17145710]; HSP90AA1 (Y2H) [PMID 14743216, 17145710]; TNFRSF18 (IP) [PMID 16713569]; SLC25A5 (Y2H) [PMID 14743216, 17145710]; IRAK1 [PMID 10346818]; UBC (IP) [PMID 14743216]; OPTN [PMID 14743216]; DDX3X (Y2H) [PMID 14743216, 17145710]; TNFRSF14 (IP) [PMID 9162022, 16713569]; DNAJA1 (Y2H) [PMID 14743216, 17145710]